[protein]-C-terminal L-amino acid-glycyl-phosphatidylserine (cpd43153) in ModelSEED biochemistry

Consumed in:
- H2O + [protein]-C-terminal L-amino acid-glycyl-phosphatidylserine <=> L-1-PHOSPHATIDYL-SERINE + [protein]-C-terminal L-amino acid-glycine (rxn56349)
- H2O + [protein]-C-terminal L-amino acid-glycyl-phosphatidylserine <=> 1,2-diacyl-sn-glycero-3-phospho-L-serine-N-glycine + [protein]-C-terminal L--amino acid (rxn56424)